Pathway: steroid biosynthesis
Organism: Mycobacterium tuberculosis (strain CDC 1551 / Oshkosh)

Class: Lipid metabolism

Member: KsdD-like steroid dehydrogenase MT0809, gene MT0809, UniProt Q7D9A2, EC 1.3.99.-
  Cofactors: FAD
  Function: Able to catalyze the elimination of the C-1 and C-2 hydrogen atoms of the A-ring from the polycyclic ring structure of 3-ketosteroids.
Member: 3 beta-hydroxysteroid dehydrogenase/Delta 5-->4-isomerase, gene MT1137, UniProt P9WQP6, EC 1.1.1.145, 5.3.3.1
  a 3beta-hydroxy-Delta(5)-steroid + NAD(+) = a 3-oxo-Delta(5)-steroid + NADH + H(+) [RHEA:24076]
  cholesterol + NAD(+) => cholest-5-en-3-one + NADH + H(+) [RHEA:35459]
  pregnenolone + NAD(+) => pregn-5-ene-3,20-dione + NADH + H(+) [RHEA:43924]
  3beta-hydroxyandrost-5-en-17-one + NAD(+) => androst-5-ene-3,17-dione + NADH + H(+) [RHEA:43932]
  a 3-oxo-Delta(5)-steroid = a 3-oxo-Delta(4)-steroid [RHEA:14709]
  cholest-5-en-3-one => cholest-4-en-3-one [RHEA:32187]
  pregn-5-ene-3,20-dione => progesterone [RHEA:43928]
  androst-5-ene-3,17-dione => androst-4-ene-3,17-dione [RHEA:43936]
  Location: Cytoplasm
Member: 3-ketosteroid-9-alpha-monooxygenase, ferredoxin reductase component, gene hmp (MT3676), UniProt P9WJ92, EC 1.14.15.30
  androsta-1,4-diene-3,17-dione + 2 reduced [2Fe-2S]-[ferredoxin] + O2 + 2 H(+) = 9alpha-hydroxyandrosta-1,4-diene-3,17-dione + 2 oxidized [2Fe-2S]-[ferredoxin] + H2O [RHEA:32199]
  Cofactors: FAD, [2Fe-2S] cluster
  Evidence for the pathway: by similarity
Member: Flavin-dependent monooxygenase, oxygenase subunit HsaA, gene hsaA (MT3675), UniProt P9WJA0, EC 1.14.14.12
  3-hydroxy-9,10-secoandrosta-1,3,5(10)-triene-9,17-dione + FMNH2 + O2 => 3,4-dihydroxy-9,10-secoandrosta-1,3,5(10)-triene-9,17-dione + FMN + H2O + H(+) [RHEA:31731]
  Function: Catalyzes the o-hydroxylation of 3-hydroxy-9,10-secoandrosta-1,3,5(10)-triene-9,17-dione (3-HSA) to 3,4-dihydroxy-9,10-secoandrosta-1,3,5(10)-triene-9,17-dione (3,4-DHSA) in the catabolism of cholesterol.
  Evidence for the pathway: by similarity
Member: Flavin-dependent monooxygenase, reductase subunit HsaB, gene hsaB (MT3672), UniProt P9WND8, EC 1.5.1.36
  a reduced flavin + NAD(+) = an oxidized flavin + NADH + 2 H(+) [RHEA:31303]
  Function: Catalyzes the reduction of free flavins (FMN or FAD) by NADH. Subsequently, the reduced flavins diffuse to the HsaA oxygenase subunit (By similarity).
Member: 4,5:9,10-diseco-3-hydroxy-5,9,17-trioxoandrosta-1(10),2-diene-4-oate hydrolase, gene hsaD (MT3674), UniProt P9WNH4, EC 3.7.1.17, 3.7.1.8
  (1E,2Z)-3-hydroxy-5,9,17-trioxo-4,5:9,10-disecoandrosta-1(10),2-dien-4-oate + H2O = 3-[(3aS,4S,7aS)-7a-methyl-1,5-dioxo-octahydro-1H-inden-4-yl]propanoate + (2Z,4Z)-2-hydroxyhexa-2,4-dienoate + H(+) [RHEA:32035]
  2,6-dioxo-6-phenylhexa-3-enoate + H2O = 2-oxopent-4-enoate + benzoate + H(+) [RHEA:17161]
